Tetraisopropylpyrophosphamide
Gallus gallus, Comparative Toxicogenomics Database, MeSH D013770

Tetraisopropylpyrophosphamide results in decreased activity of protein:
- BCHE (PMID 26838044)
